superpathway of polyamine biosynthesis II

Organism: Arabidopsis thaliana
Source: AraCyc PMN 17

Identifier: POLYAMINSYN3-PWY
Pathway class: Amine and Polyamine Biosynthesis
Sub-pathways: putrescine biosynthesis II; putrescine biosynthesis III; spermidine biosynthesis I
Linked pathways: S-methyl-5'-thioadenosine -> S-methyl-5'-thioadenosine degradation I

Reaction steps:
[putrescine biosynthesis II]
1. L-arginine + H+ => agmatine + CO2 (EC 4.1.1.19; ARGDECARBOX-RXN)
   enzyme: arginine decarboxylase, encoded by ADC2 (AT4G34710), AT2G16500
2. H2O + agmatine => ammonium + N-carbamoylputrescine (EC 3.5.3.12; AGMATINE-DEIMINASE-RXN)
   enzyme: agmatine iminohydrolase, encoded by AIH (AT5G08170.1)
3. 2 H+ + N-carbamoylputrescine + H2O => putrescine + CO2 + ammonium (EC 3.5.1.53; N-CARBAMOYLPUTRESCINE-AMIDASE-RXN)
   no enzyme is linked to this step in the database
[putrescine biosynthesis III]
4. H2O + L-arginine <=> urea + L-ornithine (EC 3.5.3.1; ARGINASE-RXN)
   enzyme: arginase, encoded by ARGAH2 (AT4G08870); located in chloroplast; evidence: PMID 28716421. Note: Arabidopsis genome has two copies of arginase, ARGAH1 and ARGAH2. Co-transformation of ARGAH1 or ARGAH2 with the Arabidopsis arginine decarboxylase ACD2 was able to complement a yeast putrescine mutant. Further more, agmatinase activity at low substrate concentration was detected in ARGAH2 in an in vitro enzyme assay. Both ARGAH2 and ACD2 were shown to locate in the chloroplast. The two genes were co-expressed under stress conditions such as drought, oxidative stress, wounding, and methyl jasmonate treatments.
   enzyme: arginase, encoded by ARGAH1 (AT4G08900); evidence: PMID 7770544. Note: A Arabidopsis thaliana cDNA clone was recovered by complementation of an arginase deficient yeast mutant. The isolates of the complemented mutant produced urea in the presence of L-arginine, indicating that the ariginase was present. This enzyme catalyzes the conversion of arginine to ornithine and it occurs as a single copy in the Arabidopsis thaliana genome [PMID 7770544].
5. L-ornithine + H+ => putrescine + CO2 (EC 4.1.1.17; ORNDECARBOX-RXN)
   no enzyme is linked to this step in the database
[spermidine biosynthesis I]
6. S-adenosyl-L-methionine + H+ => S-adenosyl 3-(methylsulfanyl)propylamine + CO2 (EC 4.1.1.50; SAMDECARB-RXN)
   enzyme: adenosylmethionine decarboxylase, encoded by AT5G15950, AT3G17717, AT5G18930, AT3G25570
   enzyme: adenosylmethionine decarboxylase, encoded by SAMDC (AT3G02470.1). Note: Both α and β subunits of the complex are encoded by the same gene. The SAMDC gene encodes a precursor protein that is cleaved to form both subunits [PMID 10578049].
7. putrescine + S-adenosyl 3-(methylsulfanyl)propylamine <=> H+ + spermidine + S-methyl-5'-thioadenosine (EC 2.5.1.16; SPERMIDINESYN-RXN)
   enzyme: spermidine synthase, encoded by AT5G04610
   enzyme: spermidine synthase, encoded by SPDS2 (AT1G70310); evidence: PMID 0012220656. Note: The Arabidopsis SPDS2 gene was expressed in two heterologous expression systems: yeast and E. coli [PMID 12220656]. The enzyme was shown to be able to catalyze the formation of spermidine but not spermine.
   enzyme: spermidine synthase, encoded by SPDS3 (AT5G53120); evidence: PMID 0012220656, 11731804. Note: The Arabidopsis SPDS3 gene was expressed in two heterologous expression systems: yeast and E. coli [PMID 12220656]. The enzyme was shown to have potentially both spermidine and spermine synthase activities, however, the authors have not discarded the possibility that the enzyme might have an altogether different activity in vivo as a Phe residue that is invariant in all known spermidine synthases and likely contributes to the formation of a putrescine-binding cavity [PMID 11731804] is substituted by Val236 in SPDS3 [PMID 12220656].
   enzyme: spermidine synthase, encoded by SPDS1 (AT1G23820); evidence: PMID 0012220656. Note: The Arabidopsis SPDS1 gene was expressed in two heterologous expression systems: yeast and E. coli [PMID 12220656]. The enzyme was shown to be able to catalyze the formation of spermidine but not spermine.
8. spermidine + S-adenosyl 3-(methylsulfanyl)propylamine => H+ + spermine + S-methyl-5'-thioadenosine (EC 2.5.1.22; SPERMINE-SYNTHASE-RXN)
   enzyme: spermine synthase, encoded by ACL5 (AT5G19530); evidence: PMID 10944107. Note: The Arabidopsis ACL5 gene was expressed in an E. coli heterologous expression system [PMID 10944107]. The enzyme was shown to be able to catalyze the conversion of radiolabeled spermidine into spermine.
   enzyme: spermine synthase, encoded by SPDS3 (AT5G53120); evidence: PMID 0012220656, 11731804. Note: The Arabidopsis SPDS3 gene was expressed in two heterologous expression systems: yeast and E. coli [PMID 12220656]. The enzyme was shown to have potentially both spermidine and spermine synthase activities, however, the authors have not discarded the possibility that the enzyme might have an altogether different activity in vivo as a Phe residue that is invariant in all known spermidine synthases and likely contributes to the formation of a putrescine-binding cavity [PMID 11731804] is substituted by Val236 in SPDS3 [PMID 12220656].

Genes (15): ADC2, ADC1, EMB1873, ARGAH2, ARGAH1, AT5G15950, SAMDC, AT3G17717, BUD2, AT3G25570, AT5G04610, SPDS2, SPDS3, SPDS1, ACL5
